MNXR104514: Sulfoquinovosyltransferase (n-C18 3)

Reaction: UDP (MNXM1102128) + Sulfoquinovosyldiacylglycerol (n-C18 3) (MNXM147318) = 1,2-Diacyl-sn-glycerol (dioctadec-9-12-15-trienoyl, n-C18 3) (MNXM147346) + UDP-alpha-D-6-sulfoquinovose (MNXM3379) + H2O (WATER)
Not balanced or not checked.
Compounds:
- UDP (MNXM1102128; chebi:58223), C9H11N2O12P2, charge -3, SMILES O=C1C=CN([C@@H]2O[C@H](COP(=O)([O-])OP(=O)([O-])[O-])[C@@H](O)[C@H]2O)C(=O)N1
- Sulfoquinovosyldiacylglycerol (n-C18 3) (MNXM147318; biggM:sqdg183_9_12_15)
- 1,2-Diacyl-sn-glycerol (dioctadec-9-12-15-trienoyl, n-C18 3) (MNXM147346; biggM:12dgr183_9_12_15)
- UDP-alpha-D-6-sulfoquinovose (MNXM3379; chebi:60009), C15H21N2O19P2S, charge -3, SMILES O=C1C=CN([C@@H]2O[C@H](COP(=O)([O-])OP(=O)([O-])O[C@H]3O[C@H](CS(=O)(=O)[O-])[C@@H](O)[C@H](O)[C@H]3O)[C@@H](O)[C@H]2O)C(=O)N1
- H2O (WATER; mnx:WATER), H2O, charge 0, SMILES [H]O[H]

The same reaction in each source database:
- BiGG SQD2_183_9_12_15 (Sulfoquinovosyltransferase (n-C18 3)): H+ + UDP C9H11N2O12P2 + Sulfoquinovosyldiacylglycerol (n-C18 3) = H2O H2O + 1,2-Diacyl-sn-glycerol (dioctadec-9-12-15-trienoyl, n-C18 3) + UDP-6-sulfoquinovose
